MNXR194517: reaction in the MetaNetX namespace

Reaction: AH2 (MNXM1105763) + 5alpha-androstan-1,3,17-trione (MNXM1120468) = 1-hydroxy-5alpha-androstan-3,17-dione (MNXM1120467) + A (MNXM35)
Not balanced or not checked.
Compounds:
- AH2 (MNXM1105763; chebi:17499), H4*, charge 0, SMILES [H][*]([H])([H])[H]
- 5alpha-androstan-1,3,17-trione (MNXM1120468; chebi:157755), C19H26O3, charge 0, SMILES C[C@]12C(=O)CC(=O)C[C@@H]1CC[C@@H]1[C@@H]2CC[C@]2(C)C(=O)CC[C@@H]12
- 1-hydroxy-5alpha-androstan-3,17-dione (MNXM1120467; chebi:157754), C19H28O3, charge 0, SMILES C[C@]12C(O)CC(=O)C[C@@H]1CC[C@@H]1[C@@H]2CC[C@]2(C)C(=O)CC[C@@H]12
- A (MNXM35; chebi:13193), H4*, charge 0, SMILES [H][*]([H])([H])[H]

The same reaction in each source database:
- Rhea 65880: 1-hydroxy-5alpha-androstan-3,17-dione + A = 5alpha-androstan-1,3,17-trione + AH2
